MNXR196073: reaction in the MetaNetX namespace

Reaction: Albireodelphin (MNXM1368867) = Gentiodelphin (MNXM1371968)
Not balanced or not checked.
Compounds:
- Albireodelphin (MNXM1368867; chebi:80469), C42H47O25, charge 1, SMILES O=C(/C=C/C1=CC(O)=C(O)C=C1)OC[C@H]1O[C@@H](OC2=C3C=C(O[C@@H]4O[C@H](CO)[C@@H](O)[C@H](O)[C@H]4O)C(C4=CC(O)=C(O)C(O[C@@H]5O[C@H](CO)[C@@H](O)[C@H](O)[C@H]5O)=C4)=[O+]C3=CC(O)=C2)[C@H](O)[C@@H](O)[C@@H]1O
- Gentiodelphin (MNXM1371968; chebi:5319), C51H53O28, charge 1, SMILES O=C(/C=C/C1=CC(O)=C(O)C=C1)OC[C@H]1O[C@@H](OC2=C(O)C(O)=CC(C3=[O+]C4=CC(O)=CC(O[C@@H]5O[C@H](COC(=O)/C=C/C6=CC(O)=C(O)C=C6)[C@@H](O)[C@H](O)[C@H]5O)=C4C=C3O[C@@H]3O[C@H](CO)[C@@H](O)[C@H](O)[C@H]3O)=C2)[C@H](O)[C@@H](O)[C@@H]1O
EC numbers: 2.3.1.-

The same reaction in each source database:
- KEGG R07924: Albireodelphin <=> Gentiodelphin
